PPIH (Homo sapiens): relations recorded in HumanCyc
These relations were computed from reaction records, so a cited paper may support only one of the underlying steps.

PPIH controls consumption of peptidylproline (omega=180).
PPIH controls production of peptidylproline (omega=0).